A drug

Properties
- Formula: C22H27ClN2O3. HCl
- Exact mass: 438.1477
- Mol weight: 439.37

Efficacy
- Antiarrhythmic

Targets
- SCN1A
- SCN2A
- SCN3A
- SCN4A
- SCN5A
- SCN8A
- SCN9A
- SCN10A
- SCN11A

Pathways of the targets
- Adrenergic signaling in cardiomyocytes (hsa04261)
- Dopaminergic synapse (hsa04728)

Class
- Cardiovascular agent
- DG01653  Antiarrhythmics
- DG01652  Class I antiarrhythmic agent
- DG01649  Class Ia antiarrhythmic agent

The drug described above: Lorajmine hydrochloride (USAN)
KEGG drug D04774

Classification
- Anatomical Therapeutic Chemical (ATC) classification > C CARDIOVASCULAR SYSTEM > C01 CARDIAC THERAPY > C01B ANTIARRHYTHMICS, CLASS I AND III > C01BA Antiarrhythmics, class Ia > C01BA12 Lorajmine
- Drug groups > Cardiovascular agent > DG01653  Antiarrhythmics > DG01652  Class I antiarrhythmic agent > DG01649  Class Ia antiarrhythmic agent
- Target-based classification of drugs > Ion channels > Voltage-gated ion channels > Sodium channels > SCN1A
- Target-based classification of drugs > Ion channels > Voltage-gated ion channels > Sodium channels > SCN2A
- Target-based classification of drugs > Ion channels > Voltage-gated ion channels > Sodium channels > SCN3A
- Target-based classification of drugs > Ion channels > Voltage-gated ion channels > Sodium channels > SCN4A
- Target-based classification of drugs > Ion channels > Voltage-gated ion channels > Sodium channels > SCN5A
- Target-based classification of drugs > Ion channels > Voltage-gated ion channels > Sodium channels > SCN8A
- Target-based classification of drugs > Ion channels > Voltage-gated ion channels > Sodium channels > SCN9A
- Target-based classification of drugs > Ion channels > Voltage-gated ion channels > Sodium channels > SCN10A
- Target-based classification of drugs > Ion channels > Voltage-gated ion channels > Sodium channels > SCN11A

Comment
- Ajmaline derivative
- ATC code: C01BA12

Cross-references
- CAS: 40819-93-0
- PubChem: 47206586
- LigandBox: D04774
- NIKKAJI: J244.499B
